molnupiravir
Mus musculus, Comparative Toxicogenomics Database, MeSH C000656703

Effects on cell and tissue processes:
- molnupiravir results in decreased axis elongation, in Embryonal Carcinoma Stem Cells (PMID 40692086)
- molnupiravir affects blastocyst formation, in Embryo, Mammalian, Blastocyst (PMID 37748715)
